Curated chemical-gene interactions, Comparative Toxicogenomics Database
Organism: Mus musculus

Interactions in context:
- [1-Methyl-3-isobutylxanthine co-treated with the compound co-treated with INS1 protein] results in increased expression of FABP4 mRNA (PMID 39842701)
- [1-Methyl-3-isobutylxanthine co-treated with the compound co-treated with INS1 protein] results in increased expression of LPL mRNA (PMID 39842701)
- [1-Methyl-3-isobutylxanthine co-treated with the compound co-treated with INS1 protein] results in increased expression of PLIN1 mRNA (PMID 39842701)
- [1-Methyl-3-isobutylxanthine co-treated with the compound co-treated with INS1 protein] results in increased expression of PPARG mRNA (PMID 39842701)
- the compound binds to and results in increased activity of NR1I2 protein (PMID 33049310)
- the compound binds to and results in increased activity of PPARG protein (PMID 33049310)

Effects on cell and tissue processes:
- [1-Methyl-3-isobutylxanthine co-treated with the compound co-treated with INS1 protein] results in increased fat cell differentiation, in 3T3-L1 Cells (PMID 39842701)

Compound: 4,4'-dichlorodiphenyl sulfone (MeSH C034224)
